MNXR176629: RXN-13224.c

Reaction: S-adenosyl-L-homocysteine + H(+) + NNN-trimethyl-terminal-XPK = S-adenosyl-L-methionine + NN-dimethyl-terminal-XPK
Mass and charge balanced.
EC numbers: 2.1.1.-

The same reaction in each source database:
- ModelSEED rxn23480 (RXN-13224.c): S-Adenosyl-L-methionine + NN-dimethyl-terminal-XPK = S-Adenosyl-homocysteine + NNN-trimethyl-terminal-XPK
